methyl isocyanate
Rattus norvegicus, Comparative Toxicogenomics Database, MeSH C008461

Interactions in context:
- methyl isocyanate binds to and results in increased degradation of SLC4A1 protein (PMID 8935787)
